Organism: Mus musculus

Receptors in cell-cell communication lists:
1. Icam4 (Intercellular adhesion molecule 4): listed by Baccin 2020; membrane ligand; curators' verdict: correct; PMID 16988024

Ligand: Itga2b+Itgb3